Ortholog: dGTPase
KEGG ortholog K01129
Symbol: dgt
EC: 3.1.5.1

[Reactions catalysed]
- dGTP + H2O <=> Deoxyguanosine + Triphosphate (R01856)

[Pathways]
- Purine metabolism (map00230)
- Metabolic pathways (map01100)
- Nucleotide metabolism (map01232)

[Functional classification]
- Enzymes > 3. Hydrolases > 3.1  Acting on ester bonds > 3.1.5  Triphosphoric-monoester hydrolases > 3.1.5.1  dGTPase

[Genes in model organisms]
- Escherichia coli K-12 MG1655: dgt
- Mycobacterium tuberculosis H37Rv: dgt
- Pseudomonas aeruginosa PAO1: dgt, PA3043
- Synechocystis sp. PCC 6803: dgt

[Cross-references]
- COG: COG0232
- GO: 0008832

[References]
- Wurgler SM and Richardson CC. Structure and regulation of the gene for dGTP triphosphohydrolase from Escherichia coli. Proc Natl Acad Sci U S A 87:2740-4 (1990) PMID:2157212
